Differences between the ECM− and ID+ fibroblast clusters are largely replicated in PDF and JDF spheroids, with distinct features present in PDF fibroblasts
Single-Cell RNA Sequencing Unravels Heterogeneity of the Stromal Niche in Cutaneous Melanoma Heterogeneous Spheroids. Jiří Novotný, et al. Cancers (Basel). 2020 Nov;12(11):3324. PMC7697260, F3

The differences between the ECM− and ID+ fibroblast clusters are largely replicated in PDF and JDF spheroids, with distinct features present in PDF fibroblasts. Changes common to both samples (left) are enriched in genes downregulated in ECM− clusters and participating in several KEGG pathways related to the extracellular matrix and TGF-β signalling. Changes specific to PDF spheroids (right) include hyperactivation of genes participating in cytokine signalling in the ECM− cluster. No KEGG pathway enrichment specific to the JDF sample was observed. The Venn diagram (inset) displays a significant overlap (p < 10−6, Fisher’s exact test) of differentially expressed genes (false discovery rate FDR < 0.05, at least two-fold change in gene expression) in the comparison of the ECM− and ID+ fibroblast clusters in JDF and PDF samples.

Automatic matches of the figure's words to Homo sapiens gene names (unchecked): PDF, NFKBIA, PDGFRB, RIPK2, RELA, HSP90B1, COL3A1, LAMA4, IL6, ITGB1, COL6A1, NDUFB6, MT-CO2, COXFA4, NDUFS8, ACTB, MME, CXCL8, CD44, NDUFB2, UQCR11, DCN, INHBA, IL1A, LIF, CSF3, NDUFS5, NDUFS6, NDUFC2, NDUFB3, MT-ND3, ATP5MC1, ID1, ID3, ID4, SLC25A5
